Pimeloyl-CoA biosynthesis in Corynebacterium kroppenstedtii (strain DSM 44385 / JCM 11950 / CIP 105744 / CCUG 35717)

Class: Metabolic intermediate metabolism

Sub-pathway: pimeloyl-CoA from pimelate
Step 1 of 1: Biotin biosynthesis bifunctional protein BioWF, gene bioWF (ckrop_1506), UniProt C4LK80, EC 6.2.1.14, 2.3.1.47
  heptanedioate + ATP + CoA = 6-carboxyhexanoyl-CoA + AMP + diphosphate [RHEA:14781]
  6-carboxyhexanoyl-[ACP] + L-alanine + H(+) = (8S)-8-amino-7-oxononanoate + holo-[ACP] + CO2 [RHEA:42288]
  Cofactors: Mg(2+), pyridoxal 5'-phosphate
  Function: Catalyzes both the decarboxylative condensation of pimeloyl-[acyl-carrier protein] and L-alanine to produce 8-amino-7-oxononanoate (AON), [acyl-carrier protein], and carbon dioxide, and the transformation of pimelate into pimeloyl-CoA with concomitant hydrolysis of ATP to AMP.
